Pathway: gluconeogenesis
Organism: Halorhodospira halophila (strain DSM 244 / SL1) (Ectothiorhodospira halophila (strain DSM 244 / SL1))

Class: Carbohydrate biosynthesis

Member: Fructose-1,6-bisphosphatase class 1, gene fbp (Hhal_2319), UniProt A1WZH0, EC 3.1.3.11
  beta-D-fructose 1,6-bisphosphate + H2O = beta-D-fructose 6-phosphate + phosphate [RHEA:11064]
  Cofactors: Mg(2+)
  Location: Cytoplasm
  Evidence for the pathway: by sequence model
Member: Triosephosphate isomerase, gene tpiA (Hhal_1767), UniProt A1WXW9, EC 5.3.1.1
  D-glyceraldehyde 3-phosphate = dihydroxyacetone phosphate [RHEA:18585]
  Location: Cytoplasm
  Function: Involved in the gluconeogenesis. Catalyzes stereospecifically the conversion of dihydroxyacetone phosphate (DHAP) to D-glyceraldehyde-3-phosphate (G3P).
  Evidence for the pathway: by sequence model
